STB5 (SGD:S000001221)
GO-CAM causal activity model. Organism: Saccharomyces cerevisiae S288C.

Annotated activities:
- STB5 has DNA-binding transcription factor activity [PMID 11943786]
- STB5 acts in transcription elongation by RNA polymerase II [PMID 11943786]
- STB5 acts in regulation of transcription by RNA polymerase II (part of cellular response to oxidative stress) [PMID 16914749]
- STB5 has sequence-specific DNA binding [PMID 19111667]
- STB5 has zinc ion binding [PMID 30358795]
Other statements:
- STB5 (located in nucleus) [PMID 11943786]